# Arginine methyltransferases
Organism: Homo sapiens
Source: HGNC, mainclass

Members (11):
CARM1, METTL23, NDUFAF7, PRMT1, PRMT2, PRMT3, PRMT5, PRMT6, PRMT7, PRMT8, PRMT9